Target: RAG2
Organism: Homo sapiens
Identifier: P55895
Protein name: V(D)J recombination-activating protein 2

Regulation collected from pathway and interaction resources:
- RAG1 (V(D)J recombination-activating protein 1) inhibits RAG2 [BioGRID, HINT, HPRD, Wang; PMID 14670978, 9036966, 25745109, 12861017]
- PRKDC (DNA-dependent protein kinase catalytic subunit) acts on RAG2 [PhosphoSite, iPTMnet; PMID 17562296]
- Signalling regulators without a cited paper, each activates RAG2: LEF1, MYB, PAX5 [Wang]
- PAX5 (Paired box protein Pax-5) induces transcription of RAG2 [ExTRI, GOA, NTNU.Curated, Pavlidis2021, TRRUST, DoRothEA confidence D; PMID 10435576, 11074256, 11094072, 11781241, 12044781, 12244173]
- MYB (Transcriptional activator Myb) induces transcription of RAG2 [ExTRI, GOA, NTNU.Curated, Pavlidis2021, RegNetwork, TRED, TRRUST, DoRothEA confidence A; PMID 11094072, 11781241, 12044781, 12244173]
- FOXO1 (Forkhead box protein O1) induces transcription of RAG2 [GEREDB, Pavlidis2021; PMID 18469817, 21655267]
- TCF3 (Transcription factor E2-alpha) induces transcription of RAG2 [ExTRI, Pavlidis2021; PMID 12415115, 21655267]
- E2F4 (Transcription factor E2F4) regulates transcription of RAG2 [HTRIdb; PMID 17531812]
- EGR1 (Early growth response protein 1) induces transcription of RAG2 [ExTRI, GEREDB, NTNU.Curated; PMID 17922653]
- FOXP1 (Forkhead box protein P1) induces transcription of RAG2 [Pavlidis2021; PMID 21655267]
- HMGA1 (High mobility group protein HMG-I/HMG-Y) induces transcription of RAG2 [ExTRI, GEREDB, TRRUST, DoRothEA confidence D; PMID 15713121]
- LEF1 (Lymphoid enhancer-binding factor 1) induces transcription of RAG2 [ExTRI, GOA, NTNU.Curated, Pavlidis2021, RegNetwork, TRED, TRRUST, DoRothEA confidence A; PMID 12244173]
- Transcription factors without a cited paper, each induces transcription of RAG2: GATA3 [TFactS]
- Phosphorylation at Ser365 by PRKDC [PhosphoSite]

Intercellular roles and location: intracellular